DNAJC14 (DnaJ (Hsp40) homolog, subfamily C, member 14)
Signalling relations curated in SPIKE. Organism: Homo sapiens.

- Interacts with: DDX39B (Y2H) [PMID 14667819]